Taste receptor type 1 member 3 (gene TAS1R3, UniProt Q7RTX0, HMDBP10823, locus 1p36.33); also called Sweet taste receptor T1R3

Organism: Homo sapiens
Location: Cell membrane; Multi-pass membrane protein
General function: Involved in G-protein coupled receptor activity
Specific function: Putative taste receptor. TAS1R1/TAS1R3 responds to the umami taste stimulus (the taste of monosodium glutamate). TAS1R2/TAS1R3 recognizes diverse natural and synthetic sweeteners. TAS1R3 is essential for the recognition and response to the disaccharide trehalose. Sequence differences within and between species can significantly influence the selectivity and specificity of taste responses
Domains: ANF_receptor (PF01094), 7tm_3 (PF00003), NCD3G (PF07562)

Associated metabolites:
Aspartame

Gene Ontology:
Component: cell part; integral to membrane; intrinsic to membrane; membrane part
Function: transmembrane receptor activity; receptor activity; signal transducer activity; molecular transducer activity; g-protein coupled receptor activity
Process: g-protein coupled receptor protein signaling pathway; cell surface receptor linked signaling pathway; signaling pathway; signaling

References:
PMID 16710414, PMID 11917125, PMID 12892531, PMID 15299024